iECSF_1327: Transport, Outer Membrane Porin (part 2 of 2)
Organism: Escherichia coli SE15
271 reactions and 7 genes.

reaction | equation | compartment | EC | gene rule | PMID
GLYC3Ptex: Glycerol-3-phosphate transport via diffusion (extracellular to periplasm) | Glycerol 3-phosphate [extracellular space] <-> Glycerol 3-phosphate [periplasm] | several | - | ECSF_0244 or ECSF_0850 or ECSF_1329 or ECSF_2097 | -
GLYCAtex: D-glycerate transport via diffusion (extracellular to periplasm) | (R)-Glycerate [extracellular space] <-> (R)-Glycerate [periplasm] | several | - | ECSF_0244 or ECSF_0850 or ECSF_1329 or ECSF_2097 | -
GLYCLTtex: Glycolate transport via diffusion (extracellular to periplasm) | Glycolate [extracellular space] <-> Glycolate [periplasm] | several | - | ECSF_0244 or ECSF_0850 or ECSF_1329 or ECSF_2097 | -
GSNtex: Guanosine transport via diffusion (extracellular to periplasm) | Guanosine [extracellular space] <-> Guanosine [periplasm] | several | - | ECSF_0244 or ECSF_0850 or ECSF_1329 or ECSF_2097 | -
GLYCtex: Glycerol transport via diffusion (extracellular to periplasm) | Glycerol [extracellular space] <-> Glycerol [periplasm] | several | - | ECSF_0244 or ECSF_0850 or ECSF_1329 or ECSF_2097 | -
GTHOXtex: Glutathione (ox) transport via diffusion (extracellular to periplasm) | Oxidized glutathione [extracellular space] <-> Oxidized glutathione [periplasm] | several | - | ECSF_0244 or ECSF_0850 or ECSF_1329 or ECSF_2097 | -
GTHRDtex: Glutathione transport via diffusion (extracellular to periplasm) | Reduced glutathione [extracellular space] <-> Reduced glutathione [periplasm] | several | - | ECSF_0244 or ECSF_0850 or ECSF_1329 or ECSF_2097 | -
H2tex: Hydrogen transport via diffusion (extracellular to periplasm) | Hydrogen [extracellular space] <-> Hydrogen [periplasm] | several | - | ECSF_0244 or ECSF_0850 or ECSF_1329 or ECSF_2097 | -
GTPtex: GTP transport via diffusion (extracellular to periplasm) | GTP [extracellular space] <-> GTP [periplasm] | several | - | ECSF_0244 or ECSF_0850 or ECSF_1329 or ECSF_2097 | -
HCINNMtex: 3-hydroxycinnamic acid transport via diffusion (extracellular to periplasm) | 3-hydroxycinnamic acid [extracellular space] <-> 3-hydroxycinnamic acid [periplasm] | several | - | ECSF_0244 or ECSF_0850 or ECSF_1329 or ECSF_2097 | -
H2O2tex: Hydrogen peroxide transport via diffusion (external) | Hydrogen peroxide [extracellular space] <-> Hydrogen peroxide [periplasm] | several | - | ECSF_0244 or ECSF_0850 or ECSF_1329 or ECSF_2097 | -
H2Otex: H2O transport via diffusion (extracellular to periplasm) | H2O [extracellular space] <-> H2O [periplasm] | several | - | ECSF_0871 or ECSF_3725 or ECSF_2097 or ECSF_0244 or ECSF_1300 or ECSF_1329 or ECSF_0850 (can also be spontaneous) | -
H2Stex: H2s transport via diffusion (extracellular to periplasm) | Hydrogen sulfide [extracellular space] <-> Hydrogen sulfide [periplasm] | several | - | ECSF_0244 or ECSF_0850 or ECSF_1329 or ECSF_2097 | -
HYXNtex: Hypoxanthine transport via diffusion (extracellular to periplasm) | Hypoxanthine [extracellular space] <-> Hypoxanthine [periplasm] | several | - | ECSF_0244 or ECSF_0850 or ECSF_1329 or ECSF_2097 | -
HG2tex: Mercury (Hg+2) transport via diffusion (extracellular to periplasm) | Mercury charged 2 [extracellular space] <-> Mercury charged 2 [periplasm] | several | - | ECSF_0244 or ECSF_0850 or ECSF_1329 or ECSF_2097 | -
Htex: Proton transport via diffusion (extracellular to periplasm) | H+ [extracellular space] <-> H+ [periplasm] | several | - | ECSF_0850 or ECSF_1329 or ECSF_2097 or ECSF_0244 | -
HIStex: L-histidine transport via diffusion (extracellular to periplasm) | L-Histidine [extracellular space] <-> L-Histidine [periplasm] | several | - | ECSF_0244 or ECSF_0850 or ECSF_1329 or ECSF_2097 | -
HOMtex: L-homoserine transport via diffusion (extracellular to periplasm) | L-Homoserine [extracellular space] <-> L-Homoserine [periplasm] | several | - | ECSF_0244 or ECSF_0850 or ECSF_1329 or ECSF_2097 | -
IDONtex: L-idonate transport via diffusion (extracellular to periplasm) | L-Idonate [extracellular space] <-> L-Idonate [periplasm] | several | - | ECSF_0244 or ECSF_0850 or ECSF_1329 or ECSF_2097 | -
HPPPNtex: 3-(3-hydroxyphenyl)propionate transport via diffusion (extracellular to periplasm) | 3-(3-hydroxy-phenyl)propionate [extracellular space] <-> 3-(3-hydroxy-phenyl)propionate [periplasm] | several | - | ECSF_0850 or ECSF_1329 or ECSF_2097 or ECSF_0244 | -
HXAtex: Hexanoate transport via diffusion (extracellular to periplasm) | Hexanoate (n-C6:0) [extracellular space] <-> Hexanoate (n-C6:0) [periplasm] | several | - | ECSF_2097 or ECSF_0244 or ECSF_0850 or ECSF_1329 | -
ILEtex: L-isoleucine transport via diffusion (extracellular to periplasm) | L-Isoleucine [extracellular space] <-> L-Isoleucine [periplasm] | several | - | ECSF_0244 or ECSF_0850 or ECSF_1329 or ECSF_2097 | -
IMPtex: IMP transport via diffusion (extracellular to periplasm) | IMP [extracellular space] <-> IMP [periplasm] | several | - | ECSF_0244 or ECSF_0850 or ECSF_1329 or ECSF_2097 | -
INDOLEtex: Indole transport via diffusion (extracellular to periplasm) | Indole [extracellular space] <-> Indole [periplasm] | several | - | ECSF_0244 or ECSF_0850 or ECSF_1329 or ECSF_2097 | -
ISETACtex: Isethionate transport via diffusion (extracellular to periplasm) | Isethionic acid [extracellular space] <-> Isethionic acid [periplasm] | several | - | ECSF_0244 or ECSF_0850 or ECSF_1329 or ECSF_2097 | -
INSTtex: Inositol transport via diffusion (extracellular to periplasm) | Myo-Inositol [extracellular space] <-> Myo-Inositol [periplasm] | several | - | ECSF_0244 or ECSF_0850 or ECSF_1329 or ECSF_2097 | -
Ktex: Potassium transport via diffusion (extracellular to periplasm) | Potassium [extracellular space] <-> Potassium [periplasm] | several | - | ECSF_0244 or ECSF_0850 or ECSF_1329 or ECSF_2097 | -
L_LACtex: L-lactate transport via diffusion (extracellular to periplasm) | L-Lactate [extracellular space] <-> L-Lactate [periplasm] | several | - | ECSF_0850 or ECSF_1329 or ECSF_2097 or ECSF_0244 | -
FE2tex: Iron (II) transport via diffusion (extracellular to periplasm) | Fe2+ [extracellular space] <-> Fe2+ [periplasm] | several | - | ECSF_0244 or ECSF_0850 or ECSF_1329 or ECSF_2097 | -
LALADGLUtex: L-alanyl-D-glutamate transport via diffusion (extracellular to periplasm) | L-alanine-D-glutamate [extracellular space] <-> L-alanine-D-glutamate [periplasm] | several | - | ECSF_2097 or ECSF_1329 or ECSF_0244 or ECSF_0850 | -
LALALGLUtex: L-alanyl-L-glutamate transport via diffusion (extracellular to periplasm) | L-alanine-L-glutamate [extracellular space] <-> L-alanine-L-glutamate [periplasm] | several | - | ECSF_2097 or ECSF_1329 or ECSF_0244 or ECSF_0850 | -
LIPOtex: Lipoate transport via diffusion (extracellular to periplasm) | Lipoate [extracellular space] <-> Lipoate [periplasm] | several | - | ECSF_1329 or ECSF_2097 or ECSF_0850 or ECSF_0244 | -
LCTStex: Lactose transport via diffusion (extracellular to periplasm) | Lactose [extracellular space] <-> Lactose [periplasm] | several | - | ECSF_0244 or ECSF_0850 or ECSF_1329 or ECSF_2097 | -
LEUtex: L-leucine transport via diffusion (extracellular to periplasm) | L-Leucine [extracellular space] <-> L-Leucine [periplasm] | several | - | ECSF_0244 or ECSF_0850 or ECSF_1329 or ECSF_2097 | -
LYStex: L-lysine transport via diffusion (extracellular to periplasm) | L-Lysine [extracellular space] <-> L-Lysine [periplasm] | several | - | ECSF_0244 or ECSF_0850 or ECSF_1329 or ECSF_2097 | -
LYXtex: L-Lyxose transport via diffusion (extracellular to periplasm) | L-Lyxose [extracellular space] <-> L-Lyxose [periplasm] | several | - | ECSF_0244 or ECSF_0850 or ECSF_1329 or ECSF_2097 | -
MALDtex: D-Malate transport via diffusion (extracellular to periplasm) | D-Malate [extracellular space] <-> D-Malate [periplasm] | several | - | ECSF_2097 or ECSF_1329 or ECSF_0244 or ECSF_0850 | -
MALtex: Malate transport via diffusion (extracellular to periplasm) | L-Malate [extracellular space] <-> L-Malate [periplasm] | several | - | ECSF_0244 or ECSF_0850 or ECSF_1329 or ECSF_2097 | -
MAN6Ptex: Mannose 6-phosphate transport via diffusion (extracellular to periplasm) | D-Mannose 6-phosphate [extracellular space] <-> D-Mannose 6-phosphate [periplasm] | several | - | ECSF_0244 or ECSF_0850 or ECSF_1329 or ECSF_2097 | -
MANGLYCtex: 2-O-alpha-mannosyl-D-glycerate transport via diffusion (extracellular to periplasm) | 2(alpha-D-Mannosyl)-D-glycerate [extracellular space] <-> 2(alpha-D-Mannosyl)-D-glycerate [periplasm] | several | - | ECSF_0244 or ECSF_0850 or ECSF_1329 or ECSF_2097 | -
MANtex: D-mannose transport via diffusion (extracellular to periplasm) | D-Mannose [extracellular space] <-> D-Mannose [periplasm] | several | - | ECSF_0244 or ECSF_0850 or ECSF_1329 or ECSF_2097 | -
MELIBtex: Melibiose transport via diffusion (extracellular to periplasm) | Melibiose [extracellular space] <-> Melibiose [periplasm] | several | - | ECSF_0244 or ECSF_0850 or ECSF_1329 or ECSF_2097 | -
MEOHtex: Methanol transport via diffusion (extracellular to periplasm) | Methanol [extracellular space] <-> Methanol [periplasm] | several | - | ECSF_1329 or ECSF_0850 or ECSF_2097 or ECSF_0244 | -
METDtex: D-methionine transport via diffusion (extracellular to periplasm) | D-Methionine [extracellular space] <-> D-Methionine [periplasm] | several | - | ECSF_0244 or ECSF_0850 or ECSF_1329 or ECSF_2097 | -
METSOX1tex: L-methionine S-oxide diffusion (extracellular) | L-Methionine Sulfoxide [extracellular space] <-> L-Methionine Sulfoxide [periplasm] | several | - | ECSF_0244 or ECSF_0850 or ECSF_1329 or ECSF_2097 | -
MMETtex: S-methyl-L-methionine transport via diffusion (extracellular to periplasm) | S-Methyl-L-methionine [extracellular space] <-> S-Methyl-L-methionine [periplasm] | several | - | ECSF_0244 or ECSF_0850 or ECSF_1329 or ECSF_2097 | -
METSOX2tex: L-methionine R-oxide diffusion (extracellular) | L-methionine-R-sulfoxide [extracellular space] <-> L-methionine-R-sulfoxide [periplasm] | several | - | ECSF_0244 or ECSF_0850 or ECSF_1329 or ECSF_2097 | -
METtex: L-methionine transport via diffusion (extracellular to periplasm) | L-Methionine [extracellular space] <-> L-Methionine [periplasm] | several | - | ECSF_0244 or ECSF_0850 or ECSF_1329 or ECSF_2097 | -
MG2tex: Magnesium (Mg+2) transport via diffusion (extracellular to periplasm) | Magnesium [extracellular space] <-> Magnesium [periplasm] | several | - | ECSF_0244 or ECSF_0850 or ECSF_1329 or ECSF_2097 | -
MNLtex: Mannitol transport via diffusion (extracellular to periplasm) | D-Mannitol [extracellular space] <-> D-Mannitol [periplasm] | several | - | ECSF_0244 or ECSF_0850 or ECSF_1329 or ECSF_2097 | -
FE3tex: Iron (III) transport via diffusion (extracellular to periplasm) | Iron (Fe3+) [extracellular space] <-> Iron (Fe3+) [periplasm] | several | - | ECSF_0244 or ECSF_0850 or ECSF_1329 or ECSF_2097 | -
MNtex: Manganese (Mn+2) transport via diffusion (extracellular to periplasm) | Manganese [extracellular space] <-> Manganese [periplasm] | several | - | ECSF_0244 or ECSF_0850 or ECSF_1329 or ECSF_2097 | -
MINCYCtex: Minocycline transport via diffusion (extracellular to periplasm) | Minocycline [extracellular space] <-> Minocycline [periplasm] | several | - | ECSF_1329 or ECSF_2097 or ECSF_0850 or ECSF_0244 | -
MOBDtex: Molybdate transport via diffusion (extracellular to periplasm) | Molybdate [extracellular space] <-> Molybdate [periplasm] | several | - | ECSF_0244 or ECSF_0850 or ECSF_1329 or ECSF_2097 | -
MSO3tex: Methanesulfonate transport via diffusion (extracellular to periplasm) | Methanesulfonate [extracellular space] <-> Methanesulfonate [periplasm] | several | - | ECSF_0244 or ECSF_0850 or ECSF_1329 or ECSF_2097 | -
N2Otex: Nitrious oxide transport via diffusion (extracellular to periplasm) | Nitrous oxide [extracellular space] <-> Nitrous oxide [periplasm] | several | - | ECSF_0244 or ECSF_0850 or ECSF_1329 or ECSF_2097 | -
NACtex: Nicotinic acid transport via diffusion (extracellular to periplasm) | Nicotinate [extracellular space] <-> Nicotinate [periplasm] | several | - | ECSF_0244 or ECSF_0850 or ECSF_1329 or ECSF_2097 | -
NAtex: Sodium transport via diffusion (extracellular to periplasm) | Sodium [extracellular space] <-> Sodium [periplasm] | several | - | ECSF_0244 or ECSF_0850 or ECSF_1329 or ECSF_2097 | -
NOtex: Nitric oxide transport via diffusion (extracellular to periplasm) | Nitric oxide [extracellular space] <-> Nitric oxide [periplasm] | several | - | ECSF_0244 or ECSF_0850 or ECSF_1329 or ECSF_2097 | -
NH4tex: Ammonia transport via diffusion (extracellular to periplasm) | Ammonium [extracellular space] <-> Ammonium [periplasm] | several | - | ECSF_0244 or ECSF_0850 or ECSF_1329 or ECSF_2097 | -
NI2tex: Nickel transport via diffusion (extracellular to periplasm) | Nickel [extracellular space] <-> Nickel [periplasm] | several | - | ECSF_0244 or ECSF_0850 or ECSF_1329 or ECSF_2097 | -
NMNtex: NMN transport via diffusion (extracellular to periplasm) | NMN [extracellular space] <-> NMN [periplasm] | several | - | ECSF_0244 or ECSF_0850 or ECSF_1329 or ECSF_2097 | -
NO2tex: Nitrite transport via diffusion (extracellular to periplasm) | Nitrite [extracellular space] <-> Nitrite [periplasm] | several | - | ECSF_0244 or ECSF_0850 or ECSF_1329 or ECSF_2097 | -
NO3tex: Nitrate transport via diffusion (extracellular to periplasm) | Nitrate [extracellular space] <-> Nitrate [periplasm] | several | - | ECSF_1329 or ECSF_0244 or ECSF_0850 or ECSF_2097 | -
O2Stex: Superoxide anion transport via diffusion (extracellular to periplasm) | Superoxide anion [extracellular space] <-> Superoxide anion [periplasm] | several | - | ECSF_1329 or ECSF_2097 or ECSF_0244 or ECSF_0850 | -
O2tex: Oxygen transport via diffusion (extracellular to periplasm) | O2 [extracellular space] <-> O2 [periplasm] | several | - | ECSF_0244 or ECSF_0850 or ECSF_1329 or ECSF_2097 | -
PEAMNtex: Phenethylamine transport via diffusion (extracellular to periplasm) | Phenethylamine [extracellular space] <-> Phenethylamine [periplasm] | several | - | ECSF_0244 or ECSF_0850 or ECSF_1329 or ECSF_2097 | -
PHEtex: L-phenylalanine transport via diffusion (extracellular to periplasm) | L-Phenylalanine [extracellular space] <-> L-Phenylalanine [periplasm] | several | - | ECSF_0244 or ECSF_0850 or ECSF_1329 or ECSF_2097 | -
PItex: Phosphate transport via diffusion (extracellular to periplasm) | Phosphate [extracellular space] <-> Phosphate [periplasm] | several | - | ECSF_0244 or ECSF_0850 or ECSF_1329 or ECSF_2097 | -
OCTAtex: Octanoate transport via diffusion (extracellular to periplasm) | Octanoate (n-C8:0) [extracellular space] <-> Octanoate (n-C8:0) [periplasm] | several | - | ECSF_0244 or ECSF_0850 or ECSF_1329 or ECSF_2097 | -
PNTOtex: Pantothenate transport via diffusion (extracellular to periplasm) | (R)-Pantothenate [extracellular space] <-> (R)-Pantothenate [periplasm] | several | - | ECSF_0244 or ECSF_0850 or ECSF_1329 or ECSF_2097 | -
PPALtex: Propanal transport via diffusion (extracellular to periplasm) | Propanal [extracellular space] <-> Propanal [periplasm] | several | - | ECSF_0244 or ECSF_0850 or ECSF_1329 or ECSF_2097 | -
PPAtex: Propionate transport via diffusion | Propionate (n-C3:0) [extracellular space] <-> Propionate (n-C3:0) [periplasm] | several | - | ECSF_1329 or ECSF_0850 or ECSF_2097 or ECSF_0244 | -
PROtex: L-proline transport via diffusion (extracellular to periplasm) | L-Proline [extracellular space] <-> L-Proline [periplasm] | several | - | ECSF_1329 or ECSF_2097 or ECSF_0244 or ECSF_0850 | -
PSCLYStex: Psicoselysine transporter via diffusion (extracellular) | Psicoselysine [extracellular space] <-> Psicoselysine [periplasm] | several | - | ECSF_2097 or ECSF_1329 or ECSF_0244 or ECSF_0850 | -
PSERtex: Phospho-L-serine transport via diffusion (extracellular to periplasm) | O-Phospho-L-serine [extracellular space] <-> O-Phospho-L-serine [periplasm] | several | - | ECSF_0244 or ECSF_0850 or ECSF_1329 or ECSF_2097 | -
PPPNtex: 3-phenylpropionate transport via diffusion (extracellular to periplasm) | Phenylpropanoate [extracellular space] <-> Phenylpropanoate [periplasm] | several | - | ECSF_0244 or ECSF_0850 or ECSF_1329 or ECSF_2097 | -
PPTtex: Phosphonate transport via diffusion (extracellular to periplasm) | Phosphonate [extracellular space] <-> Phosphonate [periplasm] | several | - | ECSF_0244 or ECSF_0850 or ECSF_1329 or ECSF_2097 | -
PROGLYtex: L-Prolinylglycine transport via diffusion (extracellular to periplasm) | L-Prolinylglycine [extracellular space] <-> L-Prolinylglycine [periplasm] | several | - | ECSF_0244 or ECSF_0850 or ECSF_1329 or ECSF_2097 | -
QUIN2tex: Quinate transport via diffusion (extracellular to periplasm) | Quinate [extracellular space] <-> Quinate [periplasm] | several | - | ECSF_2097 or ECSF_1329 or ECSF_0244 or ECSF_0850 | -
PTRCtex: Putrescine transport via diffusion (extracellular to periplasm) | Putrescine [extracellular space] <-> Putrescine [periplasm] | several | - | ECSF_0244 or ECSF_0850 or ECSF_1329 or ECSF_2097 | -
R5Ptex: Ribose 5-phosphate transport via diffusion (extracellular to periplasm) | Alpha-D-Ribose 5-phosphate [extracellular space] <-> Alpha-D-Ribose 5-phosphate [periplasm] | several | - | ECSF_0244 or ECSF_0850 or ECSF_1329 or ECSF_2097 | -
PYDAMtex: Pyridoxamine transport via diffusion (extracellular) | Pyridoxamine [extracellular space] <-> Pyridoxamine [periplasm] | several | - | ECSF_2097 or ECSF_0850 or ECSF_1329 or ECSF_0244 | -
PYDXNtex: Pyridoxine transport via diffusion (extracellular) | Pyridoxine [extracellular space] <-> Pyridoxine [periplasm] | several | - | ECSF_2097 or ECSF_0850 or ECSF_1329 or ECSF_0244 | -
RIBtex: Ribose transport via diffusion (extracellular to periplasm) | D-Ribose [extracellular space] <-> D-Ribose [periplasm] | several | - | ECSF_0244 or ECSF_0850 or ECSF_1329 or ECSF_2097 | -
RMNtex: L-rhamnose transport via diffusion (extracellular to periplasm) | L-Rhamnose [extracellular space] <-> L-Rhamnose [periplasm] | several | - | ECSF_2097 or ECSF_0244 or ECSF_0850 or ECSF_1329 | -
PYDXtex: Pyridoxal transport via diffusion (extracellular) | Pyridoxal [extracellular space] <-> Pyridoxal [periplasm] | several | - | ECSF_2097 or ECSF_0850 or ECSF_1329 or ECSF_0244 | -
PYRtex: Pyruvate transport via diffusion (extracellular to periplasm) | Pyruvate [extracellular space] <-> Pyruvate [periplasm] | several | - | ECSF_0244 or ECSF_0850 or ECSF_1329 or ECSF_2097 | -
SO2tex: SO2 transport via diffusion (extracellular to periplasm) | Sulfur dioxide [extracellular space] <-> Sulfur dioxide [periplasm] | several | - | ECSF_0244 or ECSF_0850 or ECSF_1329 or ECSF_2097 | -
SO3tex: Sulfite transport via diffusion (extracellular to periplasm) | Sulfite [extracellular space] <-> Sulfite [periplasm] | several | - | ECSF_0244 or ECSF_0850 or ECSF_1329 or ECSF_2097 | -
SO4tex: Sulfate transport via diffusion (extracellular to periplasm) | Sulfate [extracellular space] <-> Sulfate [periplasm] | several | - | ECSF_0244 or ECSF_0850 or ECSF_1329 or ECSF_2097 | -
SPMDtex: Spermidine transport via diffusion (extracellular to periplasm) | Spermidine [extracellular space] <-> Spermidine [periplasm] | several | - | ECSF_0244 or ECSF_0850 or ECSF_1329 or ECSF_2097 | -
SBTtex: D-sorbitol transport via diffusion (extracellular to periplasm) | D-Sorbitol [extracellular space] <-> D-Sorbitol [periplasm] | several | - | ECSF_0244 or ECSF_0850 or ECSF_1329 or ECSF_2097 | -
SELtex: Selenate transport via diffusion (extracellular to periplasm) | Selenate [extracellular space] <-> Selenate [periplasm] | several | - | ECSF_1329 or ECSF_0850 or ECSF_2097 or ECSF_0244 | -
SUCCtex: Succinate transport via diffusion (extracellular to periplasm) | Succinate [extracellular space] <-> Succinate [periplasm] | several | - | ECSF_0244 or ECSF_0850 or ECSF_1329 or ECSF_2097 | -
SUCRtex: Sucrose transport transport via diffusion (extracellular to periplasm) | Sucrose [extracellular space] <-> Sucrose [periplasm] | several | - | ECSF_0244 or ECSF_0850 or ECSF_1329 or ECSF_2097 | -
SERtex: L-serine transport via diffusion (extracellular to periplasm) | L-Serine [extracellular space] <-> L-Serine [periplasm] | several | - | ECSF_0244 or ECSF_0850 or ECSF_1329 or ECSF_2097 | -
SULFACtex: Sulfoaceate transport via diffusion (extracellular to periplasm) | Sulfoacetate [extracellular space] <-> Sulfoacetate [periplasm] | several | - | ECSF_1329 or ECSF_2097 or ECSF_0244 or ECSF_0850 | -
TARTRDtex: D-tartrate transport via diffusion (extracellular to periplasm) | D-tartrate [extracellular space] <-> D-tartrate [periplasm] | several | - | ECSF_1329 or ECSF_2097 or ECSF_0244 or ECSF_0850 | -
TARTRtex: Tartrate transport via diffusion (extracellular to periplasm) | L-tartrate [extracellular space] <-> L-tartrate [periplasm] | several | - | ECSF_0244 or ECSF_0850 or ECSF_1329 or ECSF_2097 | -
SKMtex: Shikimate transport via diffusion (extracellular to periplasm) | Shikimate [extracellular space] <-> Shikimate [periplasm] | several | - | ECSF_0244 or ECSF_0850 or ECSF_1329 or ECSF_2097 | -
TAURtex: Taurine transport via diffusion (extracellular to periplasm) | Taurine [extracellular space] <-> Taurine [periplasm] | several | - | ECSF_0244 or ECSF_0850 or ECSF_1329 or ECSF_2097 | -
TCYNTtex: Thiocyanate transport via diffusion (extracellular to periplasm) | Thiocyanate [extracellular space] <-> Thiocyanate [periplasm] | several | - | ECSF_0244 or ECSF_0850 or ECSF_1329 or ECSF_2097 | -
SLNTtex: Selenite transport via diffusion (extracellular to periplasm) | Selenite [extracellular space] <-> Selenite [periplasm] | several | - | ECSF_1329 or ECSF_0850 or ECSF_2097 or ECSF_0244 | -
ORNtex: Ornithine transport via diffusion (extracellular to periplasm) | Ornithine [extracellular space] <-> Ornithine [periplasm] | several | - | ECSF_0244 or ECSF_0850 or ECSF_1329 or ECSF_2097 | -
TREtex: Trehalose transport via diffusion (extracellular to periplasm) | Trehalose [extracellular space] <-> Trehalose [periplasm] | several | - | ECSF_0244 or ECSF_0850 or ECSF_1329 or ECSF_2097 | -
OROTtex: Orotate transport via diffusion (extracellular to periplasm) | Orotate [extracellular space] <-> Orotate [periplasm] | several | - | ECSF_2097 or ECSF_1329 or ECSF_0850 or ECSF_0244 | -
TRPtex: L-tryptophan transport via diffusion (extracellular to periplasm) | L-Tryptophan [extracellular space] <-> L-Tryptophan [periplasm] | several | - | ECSF_0244 or ECSF_0850 or ECSF_1329 or ECSF_2097 | -
THMDtex: Thymidine transport via diffusion (extracellular to periplasm) | Thymidine [extracellular space] <-> Thymidine [periplasm] | several | - | ECSF_0244 or ECSF_0850 or ECSF_1329 or ECSF_2097 | -
THMtex: Thiamine transport via diffusion (extracellular to periplasm) | Thiamin [extracellular space] <-> Thiamin [periplasm] | several | - | ECSF_0244 or ECSF_0850 or ECSF_1329 or ECSF_2097 | -
TSULtex: Thiosulfate transport via diffusion (extracellular to periplasm) | Thiosulfate [extracellular space] <-> Thiosulfate [periplasm] | several | - | ECSF_0244 or ECSF_0850 or ECSF_1329 or ECSF_2097 | -
TTRCYCtex: Tetracycline transport via diffusion (extracellular to periplasm) | Tetracycline [extracellular space] <-> Tetracycline [periplasm] | several | - | ECSF_1329 or ECSF_2097 or ECSF_0850 or ECSF_0244 | -
TUNGStex: Tungstate transport via diffusion (extracellular to periplasm) | Tungstate [extracellular space] <-> Tungstate [periplasm] | several | - | ECSF_2097 or ECSF_1329 or ECSF_0244 or ECSF_0850 | -
TYMtex: Tyramine transport via diffusion (extracellular to periplasm) | Tyramine [extracellular space] <-> Tyramine [periplasm] | several | - | ECSF_0244 or ECSF_0850 or ECSF_1329 or ECSF_2097 | -
THRPtex: Phospho-L-threonine transport via diffusion (extracellular to periplasm) | L-Threonine O-3-phosphate [extracellular space] <-> L-Threonine O-3-phosphate [periplasm] | several | - | ECSF_0244 or ECSF_0850 or ECSF_1329 or ECSF_2097 | -
TYRPtex: Phopho-L-tyrosine transport via diffusion (extracellular to periplasm) | Phosphotyrosine [extracellular space] <-> Phosphotyrosine [periplasm] | several | - | ECSF_2097 or ECSF_0244 or ECSF_0850 or ECSF_1329 | -
THRtex: L-threonine transport via diffusion (extracellular to periplasm) | L-Threonine [extracellular space] <-> L-Threonine [periplasm] | several | - | ECSF_0244 or ECSF_0850 or ECSF_1329 or ECSF_2097 | -
TYRtex: L-tyrosine transport via diffusion (extracellular to periplasm) | L-Tyrosine [extracellular space] <-> L-Tyrosine [periplasm] | several | - | ECSF_0244 or ECSF_0850 or ECSF_1329 or ECSF_2097 | -
THYMtex: Thymine transport via diffusion (extracellular to periplasm) | Thymine [extracellular space] <-> Thymine [periplasm] | several | - | ECSF_0850 or ECSF_1329 or ECSF_2097 or ECSF_0244 | -
UACGAMtex: UDP-N-acetyl-D-glucosamine transport via diffusion (extracellular to periplasm) | UDP-N-acetyl-D-glucosamine [extracellular space] <-> UDP-N-acetyl-D-glucosamine [periplasm] | several | - | ECSF_0244 or ECSF_0850 or ECSF_1329 or ECSF_2097 | -
TMAOtex: Trimethylamine N-oxide transport via diffusion (extracellular to periplasm) | Trimethylamine N-oxide [extracellular space] <-> Trimethylamine N-oxide [periplasm] | several | - | ECSF_0244 or ECSF_0850 or ECSF_1329 or ECSF_2097 | -
TMAtex: Trimethylamine transport via diffusion (extracellular to periplasm) | Trimethylamine [extracellular space] <-> Trimethylamine [periplasm] | several | - | ECSF_0244 or ECSF_0850 or ECSF_1329 or ECSF_2097 | -
UDPACGALtex: UDP-N-acetyl-D-galactosamine transport via diffusion (extracellular to periplasm) | UDP-N-acetyl-D-galactosamine [extracellular space] <-> UDP-N-acetyl-D-galactosamine [periplasm] | several | - | ECSF_0244 or ECSF_0850 or ECSF_1329 or ECSF_2097 | -
UDPGALtex: UDPgalactose transport via diffusion (extracellular to periplasm) | UDPgalactose [extracellular space] <-> UDPgalactose [periplasm] | several | - | ECSF_0244 or ECSF_0850 or ECSF_1329 or ECSF_2097 | -
UDPGLCURtex: UDP-D-glucuronate transport via diffusion (extracellular to periplasm) | UDP-D-glucuronate [extracellular space] <-> UDP-D-glucuronate [periplasm] | several | - | ECSF_0244 or ECSF_0850 or ECSF_1329 or ECSF_2097 | -
UDPGtex: UDPglucose transport via diffusion (extracellular to periplasm) | UDPglucose [extracellular space] <-> UDPglucose [periplasm] | several | - | ECSF_0244 or ECSF_0850 or ECSF_1329 or ECSF_2097 | -
XYLUtex: L-xylulose transport via diffusion (extracellular to periplasm) | L-Xylulose [extracellular space] <-> L-Xylulose [periplasm] | several | - | ECSF_0244 or ECSF_0850 or ECSF_1329 or ECSF_2097 | -
XYLtex: D-xylose transport via diffusion (extracellular to periplasm) | D-Xylose [extracellular space] <-> D-Xylose [periplasm] | several | - | ECSF_0244 or ECSF_0850 or ECSF_1329 or ECSF_2097 | -
Zn2tex: Zinc (Zn+2) transport via diffusion (extracellular to periplasm) | Zinc [extracellular space] <-> Zinc [periplasm] | several | - | ECSF_0244 or ECSF_0850 or ECSF_1329 or ECSF_2097 | -
UMPtex: UMP transport via diffusion (extracellular to periplasm) | UMP [extracellular space] <-> UMP [periplasm] | several | - | ECSF_0850 or ECSF_1329 or ECSF_2097 or ECSF_0244 | -
URAtex: Uracil transport via diffusion (extracellular to periplasm) | Uracil [extracellular space] <-> Uracil [periplasm] | several | - | ECSF_0244 or ECSF_0850 or ECSF_1329 or ECSF_2097 | -
UREAtex: Urea transport via diffusion (extracellular to periplasm) | Urea [extracellular space] <-> Urea [periplasm] | several | - | ECSF_0244 or ECSF_0850 or ECSF_1329 or ECSF_2097 | -
PACALDtex: Phenethylacetaldehyde transport via diffusion (extracellular to periplasm) | Phenylacetaldehyde [extracellular space] <-> Phenylacetaldehyde [periplasm] | several | - | ECSF_0244 or ECSF_0850 or ECSF_1329 or ECSF_2097 | -
VALtex: L-valine transport via diffusion (extracellular to periplasm) | L-Valine [extracellular space] <-> L-Valine [periplasm] | several | - | ECSF_0244 or ECSF_0850 or ECSF_1329 or ECSF_2097 | -
XANtex: Xanthine transport via diffusion (extracellular to periplasm) | Xanthine [extracellular space] <-> Xanthine [periplasm] | several | - | ECSF_0244 or ECSF_0850 or ECSF_1329 or ECSF_2097 | -
XMPtex: XMP transport via diffusion (extracellular to periplasm) | Xanthosine 5'-phosphate [extracellular space] <-> Xanthosine 5'-phosphate [periplasm] | several | - | ECSF_0244 or ECSF_0850 or ECSF_1329 or ECSF_2097 | -
XTSNtex: Xanthosine transport via diffusion (extracellular to periplasm) | Xanthosine [extracellular space] <-> Xanthosine [periplasm] | several | - | ECSF_0244 or ECSF_0850 or ECSF_1329 or ECSF_2097 | -
DARBtex: D-arabinose transport via diffusion (extracellular to periplasm) | D Arabinose [extracellular space] <-> D Arabinose [periplasm] | several | - | ECSF_0244 or ECSF_0850 or ECSF_1329 or ECSF_2097 | -